DYNC1LI1: pathway-derived functional interactions
Reactome functional interaction network. Organism: Homo sapiens.

- DYNC1LI1 acts on [activation] AR, FKBP4, HSP90AA1, HSP90AB1, NR3C1, NR3C2, PGR, PTGES3.
- DYNC1LI1 is acted on by [activation] RAB18, RAB3GAP1, RAB3GAP2.
- DYNC1LI1 is acted on by [catalysis, same complex, shared input] PLK1.
- DYNC1LI1 is acted on by [catalysis] CCNB1, CCNB2, CDK1, ESPL1.
- DYNC1LI1 is functionally linked, without direction, to [same complex, same reaction, shared input] CDC42, DIAPH2.
- DYNC1LI1 is functionally linked, without direction, to [same complex, shared input] ACTR10, ACTR1A, AHCTF1, ANK1, ANK2, ANK3, ARCN1, ARL13B, AURKB, B9D2, BET1, BICD1, BIRC5, BUB1, BUB1B, BUB3, CAPZA1, CAPZA2, CAPZA3, CAPZB, CD55, CD59, CDC20, CDCA5, CDCA8, CENPA, CENPC, CENPE, CENPF, CENPH, CENPI, CENPK, CENPL, CENPM, CENPN, CENPO, CENPP, CENPQ, CENPS, CENPT, CENPU, CETN1, CFTR, CKAP5, CLASP1, CLASP2, CLIP1, COPA, COPB1, COPB2, COPE, COPG1, COPG2, COPZ1, COPZ2, DCTN1, DCTN2, DCTN3, DCTN4, DCTN5, DCTN6, DSN1, DYNC1H1, DYNC1I1, DYNC1I2, DYNLL1, DYNLL2, EML4, ERCC6L, FOLR1, GALNT1, GALNT2, HDAC6, IFT88, INCENP, INS, ITGB3BP, KDELR1, KIF18A, KIF2A, KIF2B, KIF2C, KNL1, KNTC1, MAD1L1, MAD2L1, MAPRE1, MIS12, NDC80, NDE1, NDEL1, NSL1, NUDC, NUF2, NUP107, NUP133, NUP160, NUP37, NUP43, NUP85, NUP98, PAFAH1B1, PARK7, PCNT, PDS5A, PDS5B, PMF1, PPP1CC, RAB1B, RAB6A, RAD21, RANBP2, RANGAP1, RCC2, RPS27, RPS27A, SEC13, SEH1L, SGO1, SGO2, SKA1, SKA2, SMC1A, SMC3, SPC24, SPC25, SPDL1, SPTA1, SPTAN1, SPTB, SPTBN1, SPTBN2, SPTBN4, SPTBN5, STAG1, STAG2, TAOK1, TMED10, TMED2, TMED3, TMED7, TMED9, UBA52, UBB, UBC, USO1, WAPL, XPO1, YKT6, ZW10.
- DYNC1LI1 is functionally linked, without direction, to [same complex, shared input] ZWILCH, ZWINT.
- DYNC1LI1 is functionally linked, without direction, to [same complex] HAP1, HTT, TUBB, TUBB1, TUBB2A, TUBB2B, TUBB3, TUBB4A, TUBB4B, TUBB6, TUBB8.
- DYNC1LI1 is functionally linked, without direction, to [shared input] AAAS, ACTR1B, COG1, COG2, COG3, COG4, COG5, COG6, COG7, COG8, DYNC1LI2, GOLGA2, GOLGB1, GORASP1, HLA-DPA1, HLA-DPB1, HLA-DQA1, HLA-DQA2, HLA-DQB1, HLA-DQB2, HLA-DRA, HLA-DRB1, HLA-DRB3, HLA-DRB4, HLA-DRB5, KIF11, KIF15, KIF22, KIF23, KIF26A, KIF3A, KIF3B, KIF3C, KIF4A, KIF4B, KIF5A, KIFAP3, KLC1, KLC2, NDC1, NUP153, NUP155, NUP188, NUP205, NUP210, NUP214, NUP35, NUP42, NUP50, NUP54, NUP58, NUP62, NUP88, NUP93, OSBPL1A, POM121, POM121C, RAB7A, RACGAP1, RAE1, RILP, TMEM115, TPR.